Regulated operon: trePAR
Species: Bacillus subtilis 168
Database: DBTBS 4.1

Genes; Synonyms; Direction; Genome position; function, COG ID and conserved groups, where given
treP; treB; +; 850367..851779; COG1263G; treB-BAC
treA; treC; +; 851850..853535; COG0366G; treC-BAC
treR; yfxA; +; 853556..854272; COG2188K; treR-BAC
Operon evidence: Northern blotting
Reference: Schock F & Dahl MK (1996), Schock F & Dahl MK (1996), BSORF
Comments: Schock measured a trePA (3.2 kb) and a trePAR (more than 4 kb; weak) transcript. The short transcript was hybridized to a treA probe only; it was identified as a trePA transcript based on its length. Northern blotting results in BSORF show a trePAR, a treAR, and a treR transcript. The terminator proposed by Schock lacks a T-stretch.
Binding factor
Regulation; Location; Absolute position; Binding seq.(cis-element); Experimental evidence
CcpA; Negative; +362:+384; 850682..850704; GCTGTGAAAACGCTTGCAGATAT
Miwa Y, et al. (2000): RG
SigA; Promoter; -38:+4; 850283..850324; GTGTTGACTACCTGTATATACAGGAATACAATATGATTATAA
Schock F & Dahl MK (1996): PE
TreR; Negative; -38:-5; 850283..850316; GTGTTGACTACCTGTATATACAGGAATACAATAT
Schock F & Dahl MK (1996): DB GS HB
TreR; Negative; +6:+17; 850316..850347; TGATTATAAGTTGTATATACAAGTTATAAAAA
Schock F & Dahl MK (1996): DB GS HB
Terminator sequence; Absolute position; Position from stop codon; Free energy [kcal/mol]
Downstream of
GAGAGGCGCCTGCCTGCGGCAGCGCGCTTTTTTGTTTGGTAT >>>>>>>>> <<<<<<<<<<
treR
